MNXR181663: aldehyde dehydrogenase [NAD(P)+]

Reaction: NADH + (5Z,7E,9E,14Z,17Z)-icosapentaenoate = dehydroabietadienal + NAD(+) + H2O
Not balanced or not checked.
Compounds:
- NADH (MNXM10; chebi:57945), C21H27N7O14P2, charge -2, SMILES NC(=O)C1=CN([C@@H]2O[C@H](COP(=O)([O-])OP(=O)([O-])OC[C@H]3O[C@@H](N4C=NC5=C4N=CN=C5N)[C@H](O)[C@@H]3O)[C@@H](O)[C@H]2O)C=CC1
- (5Z,7E,9E,14Z,17Z)-icosapentaenoate (MNXM4185; chebi:60025), C20H29O2, charge -1, SMILES CC/C=C\C/C=C\CCC/C=C/C=C/C=C\CCCC(=O)[O-]
- dehydroabietadienal (MNXM734770; metacycM:CPD-8724), C20H28O, charge 0, SMILES CC(C)C1=CC=C2C(=C1)CCC1[C@](C)(C=O)CCC[C@]21C
- NAD(+) (MNXM8; chebi:57540), C21H26N7O14P2, charge -1, SMILES NC(=O)C1=CC=C[N+]([C@@H]2O[C@H](COP(=O)([O-])OP(=O)([O-])OC[C@H]3O[C@@H](N4C=NC5=C4N=CN=C5N)[C@H](O)[C@@H]3O)[C@@H](O)[C@H]2O)=C1
- H2O (WATER; mnx:WATER), H2O, charge 0, SMILES [H]O[H]
EC numbers: 1.2.1.5 (aldehyde dehydrogenase [NAD(P)(+)])

The same reaction in each source database:
- ModelSEED rxn36344 (aldehyde dehydrogenase [NAD(P)+]; ALDEHYDE-DEHYDROGENASE-NADORNOP+-RXN.c.metaexp.5Z7E9E14Z17Z-EICOSAPENTAENOATE_CPD-8724_NAD_NADH; ALDH; aldehyde:NAD(P)+ oxidoreductase): H2O + NAD + dehydroabietadienal = NADH + (5Z,7E,9E,14Z,17Z)-Eicosapentaenoate
